# Hnrnpm (heterogeneous nuclear ribonucleoprotein M)

Organism: Mus musculus
Source: PhosphoSitePlus regulatory sites

Modified sites with a known effect (1):
- S574 phosphorylation: LERMGANsLERMGLE | function: molecular association, regulation | process: RNA splicing, induced | other binding: DNA (disrupted) | note: inhibits binding at the IL-6 locus | PMID 31693898

Protein type: Nucleolus; RNA splicing; RNA-binding; Receptor, misc.; Spliceosome
UniProt: Q9D0E1
